acetyl-leucyl-glutamyl-histidyl-aspartal
Mus musculus, Comparative Toxicogenomics Database, MeSH C420218

Interactions in context:
- acetyl-leucyl-glutamyl-histidyl-aspartal analog inhibits the reaction [HMOX1 gene mutant form results in increased susceptibility to sodium arsenite] (PMID 21910007)

Effects on cell and tissue processes:
- acetyl-leucyl-glutamyl-histidyl-aspartal inhibits the reaction [Adenosine Triphosphate results in increased apoptotic process], in Peritoneal Cavity, Macrophages, Cells, Cultured (PMID 18984060)
- acetyl-leucyl-glutamyl-histidyl-aspartal inhibits the reaction [sodium arsenite affects positive regulation of apoptotic process], in Embryonic Stem Cells, Cell Line (PMID 23143138)
